Pik3c3: innate immunity interactions
Curated in InnateDB. Organism: Mus musculus.

- PIK3R4 interacts with Pik3c3 (physical association). anti tag coimmunoprecipitation, fibroblast, embryonic fibroblast cell line, PMID 18843052
- Pik3c3 interacts with Ambra1 (physical association). coimmunoprecipitation, brain, PMID 20417604
- Pik3c3 interacts with Becn1 (physical association). tandem affinity purification, liver, PMID 19270693; anti bait coimmunoprecipitation, PMID 23974797; affinity chromatography technology, PMID 23569248